Pathway figure: Griseofulvin: An Updated Overview of Old and Current Knowledge
Paper: Griseofulvin: An Updated Overview of Old and Current Knowledge. Parisa Aris, et al. Molecules. 2022 Oct;27(20):7034. PMC9610072, F2

Caption: Griseofulvin biosynthetic pathway. The nonreducing polyketide synthase gsfA initiates the synthesis of griseofulvin by combining one acetyl-CoA and six malonyl-CoA units to form the heptaketide backbone of benzophenone 5a. The O-methyltransferases (gsfB and gsfC) then methylate phenols on benzophenone 5a to generate the intermediate griseophenone C. Following this process, griseophenone C is chlorinated by the halogenase gsfI to produce griseophenone B, and griseophenone B is then converted to the grisan core by phenol oxidative activity of gsfF. The grisan core is ultimately converted into griseofulvin by two further processes: enoyl reduction catalyzed by gsfE and methylation at 5-OH mediated by gsfD. Created by Biorender.com.
